MNXR134375: Trihexosylceramide galactohydrolase

Reaction: Trihexosylceramide (MNXM1371201) + H2O (WATER) = aldehydo-D-galactose (MNXM162496) + LacCer (MNXM732114)
Not balanced or not checked.
EC numbers: 3.2.1.22 (alpha-galactosidase)

The same reaction in each source database:
- ModelSEED rxn02583 (Trihexosylceramide galactohydrolase): H2O + Trihexosylceramide = LacCer + Galactose
